Pathway figure: The schematic presentation for the signaling of the top 3 kinases crucial for cardiomyocyte survival
Paper: Novel Screening Method Identifies PI3Kα, mTOR, and IGF1R as Key Kinases Regulating Cardiomyocyte Survival. Manar Elmadani, et al. J Am Heart Assoc. 2019 Nov 5;8(21):e013018. PMC6898841, F5
Candidate Homo sapiens genes, from OCR of the figure and alias matching: IGF1R, IGF1, MTOR

Caption: The schematic presentation for the signaling of the top 3 kinases crucial for cardiomyocyte survival. IGF1R is upstream of the prosurvival PI3K/Akt signaling pathway. Dual PI3K/mTOR inhibitors simultaneously inhibit the phosphorylation of Akt and attenuate the prosurvival function of Akt. Akt indicates PKB, Akt serine/threonine kinase; IGF1, insulin‐like growth factor I; IGF1R, insulin‐like growth factor‐1 receptor; mTOR, mammalian target of rapamycin; mTORC2, mammalian target of rapamycin complex 2; PI3K, phosphoinositide 3‐kinase.
